CCNH (Homo sapiens): relations recorded in PhosphoSitePlus

CCNH has its phosphorylation controlled by CDK8 [PMID 10993082]; CSNK2A1 [PMID 12140753, 18187866, 18452278, 18669648, 18691976, 19369195 and 27 more]; CSNK2A2 [PMID 12140753, 18187866, 18452278, 18669648, 18691976, 19369195 and 27 more].